SYCE3 (Homo sapiens): relations recorded in Comparative Toxicogenomics Database

SYCE3 is affected by benzo[a]pyrene [PMID 27901495]; cadmium atom [PMID 31738976]; silicon dioxide [PMID 25895662]; sodium arsenite [PMID 29301061]; valproic acid [PMID 29154799]; vorinostat [PMID 27188386].